a [protein] C-terminal L-alaninyl-thia-L-glutamate (cpd45330) in ModelSEED biochemistry

formula C7H10N2O5RS, charge -1; SMILES *[NH2+][C@@H](C)C(=O)N[C@@H](SCC(=O)[O-])C(=O)[O-]

MetaCyc Protein-Ala-ThiaGlu

Formed in:
- Cx-SAM + a [protein] C-terminal L-alaninyl-(2S)-2-amino-2-sulfanylacetate <=> S-Adenosyl-homocysteine + H+ + a [protein] C-terminal L-alaninyl-thia-L-glutamate (rxn60679)
Consumed in:
- H2O + a [protein] C-terminal L-alaninyl-thia-L-glutamate <=> a [protein] C-terminal L-alanine + 3-thia-L-glutamate (rxn58566)